Organism: Clostridium perfringens ATCC 13124
Source: RegPrecise 3
Regulator type: RNA regulatory element
Size: 2 genes in 1 operons
Method: comparative genomics reconstruction; positions are relative to the first gene's start codon

Regulated operons:
- COG3382-COG731. Element: ATATAAAGTTTTCTA... at -150 (score 87.5). Genes: COG3382 (CPF_1040): Solo B3/4 domain (OB-fold DNA/RNA-binding) of Phe-aaRS-beta; COG731 (CPF_1039): Putative Fe-S oxidoreductase.

Regulon: ykkC-yxkD regulon
Biological process: Multidrug resistance
Regulator family: RF00442
Regulog: ykkC-yxkD - Clostridiaceae
